Organism: Burkholderia orbicola (strain MC0-3)

Sub-pathway: protoheme from protoporphyrin-IX
Step 1 of 1: Ferrochelatase, gene hemH (Bcenmc03_0716), UniProt B1JW14, EC 4.98.1.1
  heme b + 2 H(+) = protoporphyrin IX + Fe(2+) [RHEA:22584]
  Location: Cytoplasm
  Evidence for the pathway: by sequence model

Pathway: protoheme biosynthesis (porphyrin-containing compound metabolism) in Burkholderia orbicola (strain MC0-3).
